Pathway figure: Impact of kinase inhibition on metabolic pathways
Paper: Multisystem Analysis of Mycobacterium tuberculosis Reveals Kinase-Dependent Remodeling of the Pathogen-Environment Interface. Xavier Carette, et al. mBio. 2018 Mar-Apr;9(2):e02333-17. PMC5845002, F5
Possible Homo sapiens genes, matched automatically to the figure's text: DBF4, STS, PYCARD, NF2, ACIN1, GLCE

Caption: Impact of kinase inhibition on metabolic pathways. (A) Intermediates of TCA and methylcitrate cycles. (B) Intermediates of lysine biosynthesis. Relative metabolite abundances (based on ion intensities) in the presence of equimolar concentrations of either the kinase inhibitor or the inactive control are indicated in heat map format below or adjacent to each pathway intermediate detected in the metabolomics analysis; the 4 blocks indicate the durations of compound treatment (0, 12, 24, and 48 h), and color intensities correspond to Log2-fold difference relative to time 0 h; P = <0.05. Genes with a Log2FC value of >0.5 or ≤0.5 in the RNA-Seq results are represented with an arrow next to the gene, with red arrows pointing up to signify increased expression and green arrows pointing down to signify decreased expression. Primary data are shown in (transcriptomics) and (metabolomics).
